Air Pollutants (part 1 of 72)
Homo sapiens, Comparative Toxicogenomics Database, MeSH D000393

Air Pollutants analog results in decreased expression of mRNA:
- A1CF, ABCA1, ABCA12, ABCA5, ABCB6, ABCC4, ABCG2, ABRAXAS1, ABTB3, ACAD10, ACAD11, ACSM3, ACSS2, ACTA2, ADD3, ADH1C, ADH6, ADHFE1, AFDN, AGO4, AHCYL1, AK7, AKAP9, ALDH5A1, ALDH6A1, ALPK1, ANG, ANKRA2, ANKRD18A, ANKRD30A, ANKS4B, ANO5, ANXA13, ANXA4, ANXA9, AOPEP, APAF1, APH1B, APOBEC3C, APOH, AR, ARFGAP2, ARHGAP1, ARID4A, ARID4B, ARID5B, ARL15, ARMCX3, ARRB1, ARSD, ARSL, AS3MT, ASPM, ATF6B, ATG2B, ATOSA, ATP8B1, ATP9A, AXL, BAMBI, BBS9, BCAS3, BCL2L11, BCL2L15, BCO1, BDH2, BDKRB1, BDKRB2, BLMH, BLTP1, BMPR2, BNIP3L, BTN3A1, BTN3A3, C1RL, C1S, C5, CA12, CABYR, CACNA1D, CACNA2D1, CALCOCO1, CAMK2D, CARF, CASP4, CASP6, CASTOR2, CASTOR3P, CCDC144A, CCDC28A, CCDC34, CCDC80, CCNG1, CCNG2, CCPG1, CD99L2, CDC14B, CDC25C, CDCA7L, CDH1, CDK5RAP3, CEACAM1, CENPF, CEP126, CEP152, CEP44, CEP70, CFH, CFHR1, CFHR3, CFI, CIRBP, CIRSR, CLMN, CNNM2, CORO2A, CPB2, CPLANE1, CPN1, CRBN, CTDSP2, CTNND1, CTTNBP2, CYB5A, CYBRD1, CYFIP2, CYP4F11, CYP4F12, CYP4F3, DAB2, DAPK1, DCDC1, DCDC2, DENND11, DEPDC4, DEPTOR, DET1, DHCR24, DHRS3, DIAPH2, DMXL2, DNAAF9, DNAJB4, DNM1P46, DPYD, DTX3L, DYNC2H1, DZIP3, ECE1, EFHC1 (PMID 21757418)
- EFNA1, EHHADH, EIF4B, ELF3, ELMO1, ELOVL6, ELP4, EML4, ENTPD5, EPB41, EPB41L4A, EPB41L4A-AS1, EPG5, EPHX2, ERAP1, ERBB2, ERBB3, ETFRF1, FAM111A, FAM149A, FAM149B1, FAM185A, FARP2, FBXO32, FCHSD2, FGA, FGB, FGFR4, FGG, FKBP5, FLOT1, FMN1, FMO5, FNBP1L, FNIP1, FOXN3, FRAS1, FRK, FZD7, GAB1, GABARAPL1, GABRE, GALNT12, GALNT4, GASK1B, GATM, GCA, GIP, GK, GPRC5B, GRAMD1A, GRIP1, GSTA4, GSTM4, GTF2IRD2, GUCY1B2, H1-2, H2AC11, H2AC13, H2AC18, H2AC21, H2AC4, H2AC6, H2BC14, H2BC18, H3C1, H3C10, H3C12, H3C6, H4C14, H4C5, H4C8, HABP2, HACD4, HAO1, HBP1, HERC6, HFE, HGD, HILPDA, HMGB2, HMGCL, HNF1A-AS1, HNF4A, HNF4G, HOOK1, HOOK3, HOXA2, HP1BP3, HSD17B11, HSD17B6, ID1, IFI35, IFIT1, IFT81, ING4, IP6K2, IQGAP2, ITPR2, KCNK5, KCNT2, KDM3A, KIF13B, KIF20A, KIF20B, KIZ, KLHDC2, KLHL24, KYAT3, LARGE1, LETMD1, LHX8, LIMA1, LIMD1, LITAF, LMO7, LRBA, LRIG1, LRP1, LXN, MAFG, MANBA, MANSC1, MAOA, MARCHF8, MARCKS, MATN2, MBOAT1, MCCC1, MEIOC, MEIS2, MGAM, MIA2, MIR21, MIS18BP1, MLEC, MLF1, MMUT, MR1, MRAP2, MSI2, MTMR11, MYO1A, MYORG, NAGA, NAP1L2, NBEA, NBEAL1, NBR1, NCALD (PMID 21757418)
- NCAPD2, NCOA2, NDC80, NDRG1, NDRG2, NEB, NEDD4L, NEK11, NFIA, NFKBIZ, NHERF1, NIPAL3, NIPSNAP3A, NNT, NOP53, NOTCH2, NOTCH2NLA, NPY1R, NR0B1, NR1D2, NR5A2, NRG4, NRIP1, NRM, NUDT7, NUSAP1, NXPE3, OARD1, OPHN1, OSBPL9, OTUD1, OTULINL, P2RX4, PAIP2B, PAN2, PARP14, PARP9, PATJ, PBLD, PCCA, PCDH9, PCMTD1, PCMTD2, PDCD4, PDE3A, PDGFC, PDGFRL, PDK2, PDPR, PDXDC2P-NPIPB14P, PDZK1, PECR, PER2, PFKFB3, PGAP2, PHKB, PIEZO2, PIGN, PIR, PLCH1, PLD1, PLEKHH2, PNISR, POF1B, PPFIBP2, PRKCD, PRKD1, PTGR2, PWAR5, RALGAPA2, RAP1GAP, RARB, RBKS, RBPMS, RFX5, RHOBTB1, RHOBTB3, RND1, RNF213, ROBO1, RPS27L, RPS6KA5, RSRP1, SAMD9, SASH1, SCAPER, SCARB1, SCARNA17, SCARNA9L, SCD, SCMH1, SCNN1A, SELENBP1, SEMA3E, SEPTIN14, SERPINA6, SERPINB1, SESN3, SFRP4, SH3BGRL2, SHMT1, SKAP2, SLC16A7, SLC19A3, SLC22A3, SLC23A1, SLC23A2, SLC25A27, SLC29A3, SLC2A12, SLC35D2, SLC40A1, SLC41A2, SLC44A2, SLC46A3, SLC7A2, SLFN5, SMIM14, SMPD1, SOAT1, SORL1, SPATA18, SPATA7, SPG11, SPP1, SPTLC3, SSBP2, ST6GAL1, ST8SIA4, STAT4, STAT6, STEAP2, STRA6, STX17, SULT2B1, SVEP1, SYCP2L, SYNE2, TAF9B, TBC1D5, TBC1D8B, TBCK, TC2N, TCP11L2, TFDP2, TGFB2, THG1L, TIGD2, TJP2, TLCD5 (PMID 21757418)
- TLR1, TLR3, TM4SF20, TMC5, TMC7, TMEM131L, TMEM140, TMEM144, TMEM254, TMEM37, TMEM60, TNFSF10, TP53, TP53INP1, TPCN1, TRANK1, TRIM31, TRIM52, TSKU, TSPAN15, TST, TTC28, TTC39B, TTLL6, TXNDC16, TXNIP, UGT2B15, UNC119B, UNC13B, USP3, USP32P1, VCAN, VIL1, VPS13C, VPS39, VRK2, WDR19, WEE1, WSB1, WWP1, XBP1, YPEL2, YPEL5, ZBTB20, ZC3H6, ZFP14, ZFTRAF1, ZFYVE1, ZKSCAN1, ZMYM3, ZNF224, ZNF234, ZNF277, ZNF287, ZNF292, ZNF479, ZNF594, ZNF608, ZNF654, ZNF704, ZSCAN16, ZSWIM6 (PMID 21757418)
- ALDH2, CALU, CTSD, EEF1D, PHB1, UCHL1, UQCRC1, VIM (PMID 23943255)

Air Pollutants analog results in increased expression of mRNA:
- AKAP12, AKR1B1, AMPD1, ANKRD1, ANKRD22, ANXA10, ANXA3, AP1S3, AQP3, AREG, BIN2P1, CALB1, CAVIN1, CCBE1, CCL2, CD177, CD209, CD55, CDCP1, CEACAM5, CEMIP, CLDN1, CLMP, COTL1, CPA4, CSGALNACT2, CSRP1, CST1, CTPS1, CXCL5, CXCL8, DAW1, DCLK1, DGCR6, DHFR, DHRS9, DHX37, DND1, DPT, DUSP1, DUSP4, DUSP5, EFNB2, EMP1, EPHA2, EREG, FAM74A3, FBXO40, FGFBP1, FHL1, FLI1, FRMD3, FSHB, FSTL5, GABPA, GABRA5, GCOM1, GDF15, GFPT2, GLIPR1, GLS, GPAM, GPRC5A, GREM2, HAS2, HBEGF, HSPH1, HTR1A, HTR3D, IER3, IGHA1, IGKC, IL11, INA, ITGA3, ITGA6, ITGB8, ITGBL1, ITPRID2, JUN, KIR2DL5A, KRT38, KRT80, LAMC2, LOXL2, LRRFIP1, LYAR, MARCHF4, MCTP1, MICAL2, MIR1915HG, MPLKIP, MYCNOS, MYEOV, NAV3, NCEH1, NFKBIA, NID2, NMNAT2, NOSTRIN, NR4A1, NRG1, OAS1, OR2T1, OR4A47, OR4C6, OR4K1, OR51B4, OR51L1, OR52I2, OR5AP2, OR5I1, OR9A2, OR9Q2, OXTR, P2RY4, PAQR5, PHLDA1, PLAU, PLEK2, PMEPA1, POU1F1, PRSS48, PSG8, PTCH2, RAB3B, RBM14, REXO1L1P, RFC1, RMRP, RNF182, RNU1-1, RNU11, RPPH1, S100A3, SAMD7, SEMA3C, SERPINB8, SERPINE2, SFRP1, SLC5A3, SLCO4A1, SMOX, SNORA23, SNORA3A, SNORA52, SNORA56, SNORA71D, SNORA73A, SNORA80E (PMID 21757418)
- SNORD113-3, SNORD114-2, SNORD115-11, SOCS2, SPANXD, SPDL1, SPRR2B, STAMBPL1, STC1, TAS2R5, TFPI2, TGFA, THBD, TMEM171, TMEM202, TMEM244, TMEM50B, TMEM74, TNFRSF12A, TNS4, TRIML2, TYR, UBASH3B, UIMC1, USP17L2, USP17L9P, VWC2L, XCL1, XDH, ZNF626, ZRSR2P1 (PMID 21757418)
- NUCB1 (PMID 23943255)

Air Pollutants results in increased expression of mRNA:
- ADIPOQ, AKR1B10, APRG1, ARHGAP25, ARHGEF7, BCL2L10, CREB5, DLX2, EID3, GCLC, GCLM, GPAT3, HKDC1, HMOX1, HS3ST2, HSPA6, HTRA3, ITGA4, KCNE2, MORN5, MPEG1, OSGIN1, SLC5A1, SLC7A11, SRXN1, TRIB1, TXNRD1, ZNF469 (PMID 23649983)
- AGER, BCL2L1, BIRC2, CASP1, CASP4, CD14, CFLAR, CTSB, CXCL1, IKBKG, IL10, IL12A, IRAK1, IRF1, IRF2, MAPK1, MAPK12, MAPK13, MAPK7, MAPK8, NFKB1, NLRC4, NLRC5, NLRP3, NOD1, PSTPIP1, RELA, TNFSF14 (PMID 22907983)
- ABCC3, AKR1C1, AKR1C3, CYP4F11, DNMT3B, EPHX1, GLRX, GPX2, MAFG, MT1E, MT1G, MT1H, MT1M, PIR, PRDX1, SQSTM1, UGT1A6, UGT1A8 (PMID 34044057)
- CCL2, CYP2D6, FBXW10B, GCOM1, GFPT2, NFKBIA, OAS1, OR10G2, OR4A47, OR51D1, PAQR5, USP17L2, USP17L9P (PMID 21757418)
- ALDH3A1, DNAJB6, FOS, IL1A, IL1B, JUN, MAFF, NQO1, TIPARP, TXN (PMID 18079490)
- CRP, IL17A, IL18, NOS2 (PMID 35060675)
- CSF2, CXCL8, IL6, TNF (PMID 19482827)
- CASP9, HSPA5, TLR4 (PMID 31268311)
- CYP1A1, CYP1B1 (PMID 11955671)
- ICAM1, VCAM1 (PMID 22331494)
- MMP2, MMP9 (PMID 26179980)
- F3 (PMID 24752501)
- HSPA1A (PMID 22367790)
- HTR2A (PMID 25322896)
- IL13 (PMID 28669936)
- MIR4516 (PMID 27329587)
- MUC5AC (PMID 23159501)
- PTGS2 (PMID 15513908)

Air Pollutants results in decreased expression of mRNA:
- ABCA7, ALDH2, ALDH5A1, ALDH7A1, AQP1, ARHGDIB, ARSD, ARSF, ATP12A, BBOX1, BLNK, CD44, CD52, CHI3L2, COL9A3, CYP2J2, CYP4B1, DLG2, DNAH9, E2F2, EEF2K, ELF5, EPHX2, ESPN, FCER1A, FGGY, FLOT2, FRMD3, GAMT, GATM, GPT, IL7, KRT31, LAMB4, LY6D, MAPK11, MBLAC2, MXRA5, MYB, NAGK, NELL2, PDE4D, PPP1R1B, PTGS1, RAB7B, RGS14, S100A4, SERTAD4, SFRP1, SIAE, SLC16A14, SLC25A43, SLC27A3, SLC44A3, SLC7A4, SOX21, STAR, STEAP3, SUSD2, TCEA3, TMT1A, TNFSF10, TPPP3, TRERF1, UBA7 (PMID 34044057)
- CCDC102B, CXXC4, FPR1, GCSAM, HCP5, KAZALD1, LAPTM5, MAP2K6, MIP, MORN3, MYCL, PALMD, PODXL2, PPARGC1A, PRDM5, RAB9B, SELENBP1, STS, TNF, TIPE3, TP73, TRIM9, USH1G, WNT4, ZNF683 (PMID 23649983)
- ACSM3, ACTA2, ATP8B1, TXNIP (PMID 21757418)

Air Pollutants results in increased expression of protein:
- CSF2, CXCL8, IL1B, IL6, TNF (PMID 19482827)
- GCLM, HMOX1, NFE2L2, SLC7A11 (PMID 23649983)
- IL1RN, IL2, MIF, PRNP (PMID 24133408)
- AKR1C3, MAFG, MT1H (PMID 34044057)
- CYP1A1, CYP1B1 (PMID 11955671)
- APP (PMID 15513908)
- BAX (PMID 35060675)
- CRP (PMID 27816692)
- IL10 (PMID 28669936)

Air Pollutants analog results in decreased expression of protein:
- EEF1D, ERO1A, IMMT, KRT1, KRT9, PHB1, UQCRC1, VIM (PMID 23943255)

Air Pollutants analog results in increased expression of protein:
- ACTB, ALDH2, ANXA4, CTSD, TCP1, UCHL1 (PMID 23943255)

Air Pollutants results in increased secretion of protein:
- AREG, CSF2, IL1B, IL6, TNF (PMID 23159501)
- CXCL8 (PMID 22331494)

Air Pollutants affects the methylation of gene:
- CDK2AP1, COL23A1, KCNQ1, PTPRN2, RPTOR (PMID 35163587)
- NOS2 (PMID 22591701)

Air Pollutants affects the expression of protein:
- ICAM1, VCAM1, VWF (PMID 17182639)
- CD40LG, SELP (PMID 23646463)

Air Pollutants results in increased phosphorylation of protein:
- MAPK1, MAPK3, MAPK8, MAPK9 (PMID 35060675)
- H2AX (PMID 23159502)

Air Pollutants results in decreased expression of protein:
- IFNGR1, IRF1, STAT1 (PMID 19269302)
- BCL2 (PMID 35060675)

Air Pollutants affects the expression of mRNA:
- MAPK1, MAPK8 (PMID 24351557)
- AHR (PMID 34044057)

Air Pollutants affects the localization of protein:
- AHR (PMID 34044057)
- RELA (PMID 35060675)

Air Pollutants results in increased expression of protein modified form:
- CASP1, CASP3 (PMID 35060675)

Air Pollutants results in increased methylation of promoter:
- FOXP3 (PMID 29317916)
- TP53 (PMID 21756780)

Air Pollutants results in decreased methylation of promoter:
- ICAM1, IFNG (PMID 25769179)

Air Pollutants results in decreased methylation of gene:
- IGF2R (PMID 38103775)
- XRCC5 (PMID 35163587)

Air Pollutants results in increased activity of protein:
- MMP2, MMP9 (PMID 26179980)

Air Pollutants affects the secretion of protein:
- CXCL8 (PMID 21757418)

Air Pollutants analog results in increased secretion of protein:
- CXCL8 (PMID 21757418)

Air Pollutants results in increased methylation of gene:
- NR4A2 (PMID 35163587)

Air Pollutants results in decreased methylation of exon:
- TP53 (PMID 21756780)

Air Pollutants results in increased mutagenesis of exon:
- TP53 (PMID 21756780)

Air Pollutants analog affects the expression of protein:
- VIM (PMID 23943255)

Interactions in context:
- [Air Pollutants results in increased abundance of Particulate Matter] which results in increased expression of A2M mRNA (PMID 37586242)
- [Air Pollutants results in increased abundance of Ozone] which affects the expression of A3GALT2 mRNA (PMID 35430440)
- [Air Pollutants results in increased abundance of Particulate Matter analog] which results in decreased expression of A4GALT mRNA (PMID 38156290)
- [Air Pollutants results in increased abundance of Particulate Matter] which results in decreased expression of A4GALT mRNA (PMID 38156290)
- [Air Pollutants results in increased abundance of Particulate Matter] which results in increased expression of A4GALT mRNA (PMID 37586242)
- [Air Pollutants results in increased abundance of [Acrolein co-treated with methacrylaldehyde co-treated with alpha-pinene co-treated with Ozone]] which results in increased oxidation of AAAS mRNA (PMID 32699268)
- [Air Pollutants results in increased abundance of Particulate Matter] which results in decreased expression of AACS mRNA (PMID 37586242)
- [Air Pollutants results in increased abundance of Particulate Matter analog] which results in increased expression of AADAT mRNA (PMID 38156290)
- [Air Pollutants results in increased abundance of Particulate Matter] which results in decreased expression of AADAT mRNA (PMID 37586242)
- [Air Pollutants results in increased abundance of Particulate Matter] which results in increased expression of AADAT mRNA (PMID 38156290)
- [Air Pollutants results in increased abundance of Particulate Matter] which results in increased expression of AAK1 mRNA (PMID 38156290)
- [Air Pollutants results in increased abundance of Nitrogen Dioxide] which results in decreased methylation of AAMDC 5' UTR (PMID 28843141)
- [Air Pollutants results in increased abundance of Particulate Matter analog] which results in decreased expression of AAMDC mRNA (PMID 38156290)
- [Air Pollutants results in increased abundance of Particulate Matter] which results in decreased expression of AAMDC mRNA (PMID 38156290)
- [Air Pollutants results in increased abundance of Ozone] which affects the expression of AAMP mRNA (PMID 35430440)
- [Air Pollutants results in increased abundance of [Acrolein co-treated with methacrylaldehyde co-treated with alpha-pinene co-treated with Ozone]] which affects the expression of AASDH mRNA (PMID 32699268)
- [Air Pollutants results in increased abundance of Ozone] which affects the expression of AASDH mRNA (PMID 35430440)
- [Air Pollutants results in increased abundance of Particulate Matter] which results in decreased expression of AASDH mRNA (PMID 37586242)
- [Air Pollutants results in increased abundance of Particulate Matter] which results in decreased expression of AASDHPPT mRNA (PMID 37586242)
- [Air Pollutants results in increased abundance of Ozone] which affects the expression of AATF mRNA (PMID 35430440)
- [Air Pollutants results in increased abundance of Particulate Matter] which results in increased expression of AATF mRNA (PMID 38156290)
- [Air Pollutants results in increased abundance of Ozone] which affects the expression of AATK mRNA (PMID 35430440)
- [Air Pollutants results in increased abundance of Particulate Matter] which affects the expression of ABAT mRNA (PMID 35091019)
- [Air Pollutants results in increased abundance of Particulate Matter analog] which results in increased expression of ABCA1 mRNA (PMID 38156290)
- [Air Pollutants results in increased abundance of Particulate Matter] which results in increased expression of ABCA3 mRNA (PMID 37586242)
- [Air Pollutants results in increased abundance of [Acrolein co-treated with methacrylaldehyde co-treated with alpha-pinene co-treated with Ozone]] which results in increased oxidation of ABCA5 mRNA (PMID 32699268)
- [Air Pollutants results in increased abundance of Ozone] which affects the expression of ABCA7 mRNA (PMID 35430440)
- [Air Pollutants results in increased abundance of Particulate Matter analog] which results in decreased expression of ABCA7 mRNA (PMID 38156290)
- [Air Pollutants results in increased abundance of Particulate Matter] which results in decreased expression of ABCA7 mRNA (PMID 38156290)
- [Air Pollutants results in increased abundance of Particulate Matter] which results in increased expression of ABCA7 mRNA (PMID 37586242)
- [Air Pollutants results in increased abundance of Particulate Matter] which results in decreased expression of ABCA8 mRNA (PMID 38156290)
- [Air Pollutants results in increased abundance of Particulate Matter] which results in decreased expression of ABCB10 mRNA (PMID 37586242)
- [Air Pollutants results in increased abundance of Particulate Matter] which results in decreased expression of ABCB8 mRNA (PMID 38156290)
- [Air Pollutants results in increased abundance of Particulate Matter] which results in decreased expression of ABCB9 mRNA (PMID 38156290)
- ABCC2 gene SNP affects the susceptibility to [Air Pollutants results in increased abundance of Nitric Oxide] (PMID 29681089)
- ABCC2 gene SNP affects the susceptibility to [Air Pollutants results in increased abundance of Nitrogen Dioxide] (PMID 29681089)
- ABCC2 gene SNP affects the susceptibility to [Air Pollutants results in increased abundance of Particulate Matter] (PMID 29681089)
- [Air Pollutants results in increased abundance of Particulate Matter] which results in increased expression of ABCC2 mRNA (PMID 37586242)
- [Air Pollutants results in increased abundance of [Acrolein co-treated with methacrylaldehyde co-treated with alpha-pinene co-treated with Ozone]] which results in increased expression of and results in increased oxidation of ABCC3 mRNA (PMID 32699268)
- [Air Pollutants results in increased abundance of Particulate Matter analog] which results in increased expression of ABCC3 mRNA (PMID 38156290)
- [Air Pollutants results in increased abundance of Particulate Matter] which results in increased expression of ABCC3 mRNA (PMID 38156290)
- [Air Pollutants results in increased abundance of [Acrolein co-treated with methacrylaldehyde co-treated with alpha-pinene co-treated with Ozone]] which affects the expression of ABCC4 mRNA (PMID 32699268)
- [Smoke results in increased abundance of Air Pollutants] which results in decreased expression of ABCC4 mRNA (PMID 38245732)
- [Air Pollutants results in increased abundance of Particulate Matter] which results in decreased expression of ABCD1 mRNA (PMID 38156290)
- [Air Pollutants results in increased abundance of Particulate Matter analog] which results in decreased expression of ABCD2 mRNA (PMID 38156290)
- [Air Pollutants results in increased abundance of Particulate Matter] which results in decreased expression of ABCD2 mRNA (PMID 38156290)
- [Air Pollutants results in increased abundance of Particulate Matter] which results in decreased expression of ABCD3 mRNA (PMID 37586242)
- [Smoke results in increased abundance of Air Pollutants] which results in decreased expression of ABCD3 mRNA (PMID 38245732)
- [Air Pollutants results in increased abundance of [Acrolein co-treated with methacrylaldehyde co-treated with alpha-pinene co-treated with Ozone]] which results in increased oxidation of ABCE1 mRNA (PMID 32699268)
- [Air Pollutants results in increased abundance of Particulate Matter] which results in decreased expression of ABCE1 mRNA (PMID 37586242)
- [Smoke results in increased abundance of Air Pollutants] which results in decreased expression of ABCE1 mRNA (PMID 38245732)
- [Air Pollutants results in increased abundance of Ozone] which affects the expression of ABCF3 mRNA (PMID 35430440)
- [Air Pollutants results in increased abundance of Particulate Matter analog] which results in increased expression of ABCG1 mRNA (PMID 38156290)
- [Smoke results in increased abundance of Air Pollutants] which results in increased expression of ABCG1 mRNA (PMID 38245732)
- [Smoke results in increased abundance of Air Pollutants] which results in increased expression of ABCG2 mRNA (PMID 38245732)
- [Smoke results in increased abundance of Air Pollutants] which results in increased expression of ABHD11 mRNA (PMID 38245732)
- [Air Pollutants results in increased abundance of [Acrolein co-treated with methacrylaldehyde co-treated with alpha-pinene co-treated with Ozone]] which results in increased oxidation of ABHD12 mRNA (PMID 32699268)
- [Air Pollutants results in increased abundance of Particulate Matter] which results in decreased expression of ABHD14A mRNA (PMID 38156290)
- [Air Pollutants results in increased abundance of [Acrolein co-treated with methacrylaldehyde co-treated with alpha-pinene co-treated with Ozone]] which results in increased oxidation of ABHD16A mRNA (PMID 32699268)
- [[Coal results in increased abundance of Smoke] which results in increased abundance of Air Pollutants] which results in decreased expression of ABHD17B mRNA (PMID 26468118)
- [Air Pollutants results in increased abundance of Particulate Matter] which affects the expression of ABHD3 mRNA (PMID 35248564)
- [Air Pollutants results in increased abundance of Particulate Matter] which results in decreased expression of ABHD3 mRNA (PMID 37586242)
- [Air Pollutants results in increased abundance of Particulate Matter] which results in increased expression of ABHD8 mRNA (PMID 37586242)
- [Air Pollutants results in increased abundance of [Acrolein co-treated with methacrylaldehyde co-treated with alpha-pinene co-treated with Ozone]] which results in increased oxidation of ABI1 mRNA (PMID 32699268)
- [Air Pollutants results in increased abundance of Ozone] which affects the expression of ABI1 mRNA (PMID 35430440)
- [Air Pollutants results in increased abundance of Particulate Matter analog] which results in decreased expression of ABI3BP mRNA (PMID 38156290)
- [Air Pollutants results in increased abundance of Particulate Matter] which results in decreased expression of ABITRAM mRNA (PMID 37586242)
- [Air Pollutants results in increased abundance of [Acrolein co-treated with methacrylaldehyde co-treated with alpha-pinene co-treated with Ozone]] which results in decreased expression of ABL2 mRNA (PMID 32699268)
- [Air Pollutants results in increased abundance of Particulate Matter] which results in increased expression of ABL2 mRNA (PMID 38156290)
- [Air Pollutants results in increased abundance of [Acrolein co-treated with methacrylaldehyde co-treated with alpha-pinene co-treated with Ozone]] which results in decreased expression of and results in increased oxidation of ABLIM1 mRNA (PMID 32699268)
- [Air Pollutants results in increased abundance of Particulate Matter] which results in decreased expression of ABLIM2 mRNA (PMID 38156290)
- [Air Pollutants results in increased abundance of Particulate Matter] which results in increased expression of ABO mRNA (PMID 37586242)
- [Air Pollutants results in increased abundance of Ozone] which affects the expression of ABR mRNA (PMID 35430440)
- [Air Pollutants results in increased abundance of Particulate Matter] which results in increased expression of ABR mRNA (PMID 37586242)
- [Air Pollutants results in increased abundance of Particulate Matter] which results in decreased expression of ABRACL mRNA (PMID 37586242)
- [Smoke results in increased abundance of Air Pollutants] which results in decreased expression of ABRACL mRNA (PMID 38245732)
- [Air Pollutants results in increased abundance of Particulate Matter] which results in decreased expression of ABRAXAS1 mRNA (PMID 37586242)
- [Air Pollutants results in increased abundance of Ozone] which affects the expression of ABTB1 mRNA (PMID 35430440)
- [Air Pollutants results in increased abundance of Ozone] which affects the expression of ACAA2 mRNA (PMID 35430440)
- [Air Pollutants results in increased abundance of [Acrolein co-treated with methacrylaldehyde co-treated with alpha-pinene co-treated with Ozone]] which results in decreased expression of and results in increased oxidation of ACACA mRNA (PMID 32699268)
- [Air Pollutants results in increased abundance of Particulate Matter] which results in decreased expression of ACACB mRNA (PMID 38156290)
- [Air Pollutants results in increased abundance of [Acrolein co-treated with methacrylaldehyde co-treated with alpha-pinene co-treated with Ozone]] which results in increased expression of and results in increased oxidation of ACAD11 mRNA (PMID 32699268)
- [Air Pollutants results in increased abundance of Particulate Matter] which results in decreased expression of ACAD8 mRNA (PMID 37586242)
- [Smoke results in increased abundance of Air Pollutants] which results in increased expression of ACAD9 mRNA (PMID 38245732)
- [Air Pollutants results in increased abundance of Particulate Matter] which results in decreased expression of ACADM mRNA (PMID 37586242)
- [Air Pollutants results in increased abundance of Particulate Matter] which results in decreased expression of ACADSB mRNA (PMID 37586242)
- [Smoke results in increased abundance of Air Pollutants] which results in increased expression of ACADVL mRNA (PMID 38245732)
- [Air Pollutants results in increased abundance of Particulate Matter] which results in increased expression of ACAP1 mRNA (PMID 37586242)
- [Air Pollutants results in increased abundance of Ozone] which affects the expression of ACAP3 mRNA (PMID 35430440)
- [Air Pollutants results in increased abundance of Particulate Matter analog] which results in decreased expression of ACAP3 mRNA (PMID 38156290)
- [Air Pollutants results in increased abundance of Particulate Matter] which results in decreased expression of ACAP3 mRNA (PMID 38156290)
- [Air Pollutants results in increased abundance of Particulate Matter] which results in decreased expression of ACAT2 mRNA (PMID 37586242)
- [Air Pollutants results in increased abundance of Particulate Matter] which results in decreased expression of ACBD3 mRNA (PMID 37586242)
- [Air Pollutants results in increased abundance of Particulate Matter] which results in increased expression of ACBD3 mRNA (PMID 34015297)
- [Smoke results in increased abundance of Air Pollutants] which results in increased expression of ACBD3-AS1 mRNA (PMID 38245732)
- [Air Pollutants results in increased abundance of Particulate Matter] which affects the methylation of ACBD4 gene (PMID 35835166)
- [Air Pollutants results in increased abundance of Particulate Matter] which results in decreased expression of ACBD5 mRNA (PMID 37586242)
- [Air Pollutants results in increased abundance of Particulate Matter] which results in decreased expression of ACBD7 mRNA (PMID 38156290)
- [Air Pollutants results in increased abundance of Particulate Matter] which results in increased expression of ACE mRNA (PMID 37586242)
- [Smoke results in increased abundance of Air Pollutants] which results in decreased expression of ACE2 mRNA (PMID 38245732)
- [Air Pollutants results in increased abundance of [Acrolein co-treated with methacrylaldehyde co-treated with alpha-pinene co-treated with Ozone]] which results in increased expression of ACKR1 mRNA (PMID 32699268)
- [Air Pollutants results in increased abundance of Particulate Matter analog] which results in decreased expression of ACKR1 mRNA (PMID 38156290)
- [Air Pollutants results in increased abundance of Particulate Matter] which results in decreased expression of ACKR1 mRNA (PMID 38156290)
- [Air Pollutants results in increased abundance of Particulate Matter] which results in decreased expression of ACKR3 mRNA (PMID 36685853)
- [Air Pollutants results in increased abundance of [Acrolein co-treated with methacrylaldehyde co-treated with alpha-pinene co-treated with Ozone]] which results in increased expression of ACO1 mRNA (PMID 32699268)
- [Air Pollutants results in increased abundance of Ozone] which affects the expression of ACO1 mRNA (PMID 35430440)
- [Air Pollutants results in increased abundance of Particulate Matter] which results in decreased expression of ACO1 mRNA (PMID 37586242)
- [Air Pollutants results in increased abundance of Particulate Matter] which results in increased expression of ACOT4 mRNA (PMID 38156290)
- [Air Pollutants results in increased abundance of Ozone] which affects the expression of ACOT8 mRNA (PMID 35430440)
- [Air Pollutants results in increased abundance of Particulate Matter] which results in decreased expression of ACOT9 mRNA (PMID 37586242)
- [Air Pollutants results in increased abundance of Ozone] which affects the expression of ACP1 mRNA (PMID 35430440)
- [Air Pollutants results in increased abundance of Particulate Matter] which results in decreased expression of ACP5 mRNA (PMID 38156290)
- [Air Pollutants results in increased abundance of Particulate Matter] which results in decreased expression of ACSF2 mRNA (PMID 38156290)
- [Air Pollutants results in increased abundance of [Acrolein co-treated with methacrylaldehyde co-treated with alpha-pinene co-treated with Ozone]] which results in decreased expression of ACSL3 mRNA (PMID 32699268)
- [Air Pollutants results in increased abundance of Particulate Matter] which results in decreased expression of ACSL3 mRNA (PMID 37586242)
- [[Coal results in increased abundance of Smoke] which results in increased abundance of Air Pollutants] which results in decreased expression of ACSL3 mRNA (PMID 26468118)
- [Air Pollutants results in increased abundance of Particulate Matter analog] which results in decreased expression of ACSL5 mRNA (PMID 38156290)
- [Air Pollutants results in increased abundance of Particulate Matter] which results in decreased expression of ACSL5 mRNA (PMID 38156290)
- [Air Pollutants results in increased abundance of [Acrolein co-treated with methacrylaldehyde co-treated with alpha-pinene co-treated with Ozone]] which results in decreased expression of and results in increased oxidation of ACSS2 mRNA (PMID 32699268)
- [Air Pollutants results in increased abundance of Ozone] which affects the expression of ACSS2 mRNA (PMID 35430440)
- [Air Pollutants results in increased abundance of Particulate Matter] which results in decreased expression of ACSS2 mRNA (PMID 38156290)
- [Air Pollutants results in increased abundance of Ozone] which results in increased expression of ACTA2 mRNA (PMID 29791759)
- [Air Pollutants results in increased abundance of Ozone] which results in increased expression of ACTA2 protein (PMID 29791759)
- [Air Pollutants results in increased abundance of Particulate Matter] which results in increased expression of ACTA2 mRNA (PMID 38156290)
- [Air Pollutants results in increased abundance of [Acrolein co-treated with methacrylaldehyde co-treated with alpha-pinene co-treated with Ozone]] which results in increased expression of and results in increased oxidation of ACTB mRNA (PMID 32699268)
- [Air Pollutants results in increased abundance of Particulate Matter] which results in decreased expression of ACTB mRNA (PMID 38156290)
- [Air Pollutants results in increased abundance of Particulate Matter] which results in decreased expression of ACTC1 mRNA (PMID 37586242)
- [Air Pollutants results in increased abundance of [Acrolein co-treated with methacrylaldehyde co-treated with alpha-pinene co-treated with Ozone]] which results in decreased expression of ACTG1 mRNA (PMID 32699268)
- [Air Pollutants results in increased abundance of Particulate Matter] which results in decreased expression of ACTG1 mRNA (PMID 38156290)
- [Air Pollutants results in increased abundance of Particulate Matter] which results in decreased expression of ACTL6A mRNA (PMID 37586242)
- [Air Pollutants results in increased abundance of [Acrolein co-treated with methacrylaldehyde co-treated with alpha-pinene co-treated with Ozone]] which results in decreased expression of ACTN1 mRNA (PMID 32699268)
- [Air Pollutants results in increased abundance of Particulate Matter] which results in decreased expression of ACTN4 mRNA (PMID 38156290)
- [Smoke results in increased abundance of Air Pollutants] which results in increased expression of ACTN4 mRNA (PMID 38245732)
